Decrease, circulating testosterone levels leads to Epididymal agenesis
Key event relationship 3169, AOP-Wiki
Upstream event: Decrease, circulating testosterone levels
Downstream event: Epididymal agenesis

Taxa (evidence): Vertebrates (moderate)
Life stages: Development (high)
Sex: Male (high)

Part of:
- Decreased, Chicken Ovalbumin Upstream Promoter Transcription Factor II (COUP-TFII) leads to Impaired, Spermatogenesis (AOP 526)

Description:
In this key event relationship we are focused on the decrease in testosterone levels and resulting increase in epididymal agenesis and malformation of epididymis. Decreases in testosterone levels can cause a host of developmental issues, but here we present evidence from empirical studies in which induced decreases in testosterone result in abnormal epididymis development.

Evidence collection:
This Key Event Relationship was developed as part of an Environmental Protection Agency effort to represent putative AOPs from peer-reviewed literature which were heretofore unrepresented in the AOP-Wiki. Palermo et al. (2021) focused on identifying Adverse Outcome Pathways associated with adverse male reproductive outcomes from phthalate exposure through review of existing literature, and provided initial network analysis.
Authors of KER 3169 did a further evaluation of published peer-reviewed literature to provide additional evidence in support of the key event relationship.

Biological plausibility:
Predominantly in laboratory mammal studies, testosterone levels and resulting histological malformations have been studied via toxicant exposure (especially from phthalates), and shown a consistent response with increased agenesis and problems with epidydimal malformation. Testosterone is the primary hormone triggering male sexual differentiation, and decreased testosterone levels impairs male reproductive tissue progression and organogenesis for proper epididymis morphology through altered growth and development.

Empirical evidence:
Species | Duration | Dose | Decreased Testosterone? | Increased Epidydimal Agenesis? | Summary | Citation
Rat (Rattus norvegicus) | 5 days in utero; juvenile - adulthood | 0,11,33,300 mg/kg/d DPeP in utero and juvenile-adulthood | yes | yes | Harlan Sprague-Dawley rats, dose-dependent decrease in testosterone levels and resulting increased incidence of epidydimal agenesis. | Gray et al. (2016)
Rat (Rattus norvegicus) | 5 days | 75 mg/kg/d linuron, 500 mg/kg/d BBP, or mixture of 75 mg/kg/d linuron and 500 mg/kg/d BBP in utero | yes | yes | Sprague-Dawley rats, decrease in testosterone levels and resulting increased incidence of epididymis malformations. | Hotchkiss et al. (2004)
Rat (Rattus norvegicus) | 10 days | 250, 500, 700 mg/kg/d DBP, 1, 12.5, 25 mg/kg/d flutamide in utero | yes | yes | Sprague-Dawley rats, dose-dependent decrease in testosterone levels and resulting increased incidence of epidydimal agenesis. | Kim et al. (2010)
Mouse (Mus musculus) | 3 months | 1 mg/50 g bw tamoxifen for 5 consecutive days in utero, knock-out gene study, juvenile exposure. | yes | yes | COUP-TFII flox/flox mice and CAGG-Cre-ERTM mice, decreased testosterone levels and resulting increased incidence of abnormal epididymis formation. | Qin et al. (2008)
Rat (Rattus norvegicus) | 125 days | 750 mg/kg/day DEHP in utero | yes | yes | Sprague-Dawley and Wistar rats, decrease in testosterone levels and resulting increased incidence of epidydimal agenesis, strain effect with Sprague-Dawley rats more likely to display epidydimal agenesis than Wistar rats. | Wilson et al. (2007)

Taxonomic applicability:
Life Stage: Occurs during development, during and after gonad differentiation.
Sex: Applies to males.
Taxonomic: Most representative studies have been done in mammals (humans, lab mice, lab rats); plausible for all vertebrates.

References:
Gray, Jr., L.E., Furr, J., Tatum-Gibbs, K.R., Lambright, C., Sampson, H., Hannas, B.R., Wilson, V.S., Hotchkiss, A., and Foster, P.M.D. 2016. Establishing the “Biological Relevance” of Dipentyl Phthalate Reductions in Fetal Rat Testosterone Production and Plasma and Testis Testosterone Levels. Toxicological Sciences 149(1): 178–191.
Hotchkiss, A.K., Parks-Saldutti, L.G., Ostby, J.S., Lambright, C., Furr, J., Vandenbergh, J.G., and Gray, Jr., L.E. 2004. A Mixture of the ‘‘Antiandrogens’’ Linuron and Butyl Benzyl Phthalate Alters Sexual Differentiation of the Male Rat in a Cumulative Fashion. Biology of Reproduction 71: 1852–1861.
Kim, T.S., Jung, K.K., Kim, S.S., Kang, I.H., Baek, J.H., Nam, H.-S., Hong, S.-K., Lee, B.M., Hong, J.T., Oh, K.W., Kim, H.S., Han, S.Y., and Kang, T.S. 2010. Effects of in Utero Exposure to DI(n-Butyl) Phthalate on
Development of Male Reproductive Tracts in Sprague-Dawley Rats. Journal of Toxicology and
Environmental Health, Part A 73(21-22): 1544-1559.
Palermo, C.M., Foreman, J.E., Wikoff, D.S., and Lea, I. 2021. Development of a putative adverse outcome pathway network for male rat reproductive tract abnormalities with specific considerations for the androgen sensitive window of development. Current Research in Toxicology 2: 254–271.
Qin, J., Tsai, M.-J., and Tsai S.Y. 2008. Essential Roles of COUP-TFII in Leydig Cell Differentiation
and Male Fertility. Public Library of Science One 3(9): e3285.
Wilson, V.S., Howdeshell, K.L., Lambright, C.S., Furr, J., Gray, Jr., L.E. 2007. Differential expression of the phthalate syndrome in male Sprague–Dawley and Wistar rats after in utero DEHP exposure. Toxicology Letters 170: 177–184.
NOTE: Italics indicate edits from John Frisch